PPP1R12B: innate immunity interactions
Curated in InnateDB. Organism: Homo sapiens.

IL16 interacts with PPP1R12B (physical association; IL16 dna). two hybrid, PMID 12923170; pull down, PMID 12923170; surface plasmon resonance, PMID 12923170; anti tag coimmunoprecipitation, embryonic kidney cell line, PMID 12923170; affinity chromatography technology, PMID 12923170